Skeletal muscle sarcoglycan complex SGC, alpha-beta-gamma-delta
Mus musculus, CORUM

Functions: protein complex assembly; striated muscle contraction; skeletal muscle tissue development; striated muscle tissue development; plasma membrane
Disease: Sarcoglycan complex (SGC) is involved in muscular dystrophy and cardiomyopathy (PMID:15117830).
Cell line: striated muscle
Purification: coimmunoprecipitation; cross-linking studies
Reference: PMID 9864373

Subunits (4):
- Sgcb (sarcoglycan, beta (dystrophin-associated glycoprotein)): Beta-sarcoglycan
- Sgcg (sarcoglycan, gamma (dystrophin-associated glycoprotein)): Gamma-sarcoglycan
- Sgcd (sarcoglycan, delta (dystrophin-associated glycoprotein)): Delta-sarcoglycan
- Sgca (sarcoglycan, alpha (dystrophin-associated glycoprotein)): Alpha-sarcoglycan
